Organism: Homo sapiens

Steps in order:

Step 1. CLIP1(1-1083)-LTK(488-864) fusion dimerizes
A fusion of CLIP1 and LTK has been identified in a small number of non-small cell lung cancer cases (Izumi et al, 2023). The fusion links the coiled-coil dimerization region of CLIP1 with the intracellular kinase domain of LTK. The fusion protein is constitutively active and supports phosphorylation of MAPK and AKT as well as cellular transformation. CLIP1-LTK-positive cells are sensitive to the ALK inhibitor lorlatinib (Izumi et al, 2021).
Reaction: 2 CLIP1(1-1083)-LTK(488-864) fusion → CLIP1(1-1083)-LTK(488-864) fusion dimer
Location: plasma membrane
Where:
  CLIP1(1-1083)-LTK(488-864) fusion: with Insertion of residues 488 to 864 at 1084 from UniProt:P29376 LTK
  CLIP1(1-1083)-LTK(488-864) fusion dimer = complex of 2 CLIP1(1-1083)-LTK(488-864) fusion
PMID: 34819663
Leads to: step 2

Step 2. CLIP1-LTK fusion autophosphorylates
After dimerization, CLIP1(1-1083)-LTK(488-864) autophosphorylates (Izumi et al, 2021).
Reaction: CLIP1(1-1083)-LTK(488-864) fusion dimer [plasma membrane] + ATP [cytosol] → CLIP1(1-1083)-p-6Y LTK(488-864) fusion dimer [plasma membrane] + ADP [cytosol]
Enzyme or catalyst: CLIP1(1-1083)-LTK(488-864) fusion dimer [plasma membrane], protein tyrosine kinase activity (active unit: LTK) (EC 2.7.10.2)
Where:
  CLIP1(1-1083)-p-6Y LTK(488-864) fusion dimer = complex of 2 CLIP1(1-1083)-p-6Y LTK(488-864) fusion
  CLIP1(1-1083)-p-6Y LTK(488-864) fusion: with Insertion of residues 488 to 864 at 1084 from UniProt:P29376 LTK, O4'-phospho-L-tyrosine at 485, O4'-phospho-L-tyrosine at 672, O4'-phospho-L-tyrosine at 721, O4'-phospho-L-tyrosine at 753, O4'-phospho-L-tyrosine at 779, O4'-phospho-L-tyrosine at 862
PMID: 34819663
Leads to: step 3, step 4

Step 3. CLIP1-LTK fusion binds PI3K to activate AKT
Activated CLIP1-LTK promotes phosphorylation of AKT at serine 473 as assessed by Western blot (Izumi et al, 2021), although recruitment of PI3K to the activated receptor has not been directly demonstrated.
Reaction: PI3K [cytosol] + CLIP1(1-1083)-p-6Y LTK(488-864) fusion dimer [plasma membrane] → CLIP1(1-1083)-p-6Y LTK(488-864) fusion dimer:PI3K [plasma membrane]
Where:
  PI3K = complex of PI3K-catalytic subunit, PI3K-regulatory subunit
  PI3K-catalytic subunit = any of PIK3CA, PIK3CB
  PI3K-regulatory subunit = any of PIK3R1, PIK3R2
  CLIP1(1-1083)-p-6Y LTK(488-864) fusion dimer:PI3K = complex of PI3K, CLIP1(1-1083)-p-6Y LTK(488-864) fusion dimer
PMID: 34819663

Step 4. CLIP1-LTK promotes MAPK1 and MAPK3 phosphorylation
The CLIP1-LTK fusion promotes phosphorylation of MAPK1 and MAPK3 (ERK1 and ERK2) as assessed by Western blot (Izumi et al, 2021). The mechanism by which the signal is transmitted from the activated receptor to induce MAPK phosphorylation has not yet been elucidated.
Reaction: MAPK monomers and dimers + 2 ATP → 2 ADP + p-T,Y MAPK monomers and dimers
Location: cytosol
Activated by: CLIP1(1-1083)-p-6Y LTK(488-864) fusion dimer [plasma membrane]
Where:
  MAPK monomers and dimers = any of MAPKs, MAPK1 dimer, MAPK3 dimer
  MAPKs = any of MAPK1, MAPK3
  MAPK1 dimer = complex of 2 MAPK1
  MAPK3 dimer = complex of 2 MAPK3
  p-T,Y MAPK monomers and dimers = any of p-ERK dimer, p-T,Y MAPKs
  p-ERK dimer = any of phospho-ERK-1 dimer, p-T185,Y187 MAPK1 dimer
  phospho-ERK-1 dimer = complex of 2 p-T202,Y204-MAPK3
  p-T202,Y204-MAPK3: with O-phospho-L-threonine at 202, O4'-phospho-L-tyrosine at 204
  p-T185,Y187 MAPK1 dimer = complex of 2 p-T185,Y187-MAPK1
  p-T185,Y187-MAPK1: with O-phospho-L-threonine at 185, O4'-phospho-L-tyrosine at 187
  p-T,Y MAPKs = any of p-T202,Y204-MAPK3, p-T185,Y187-MAPK1
PMID: 34819663

Genes (7): CLIP1, MAPK1, MAPK3, PIK3CA, PIK3CB, PIK3R1, PIK3R2

Pathway: Signaling by LTK in cancer
Reactome R-HSA-9842640

Part of: Diseases of signal transduction by growth factor receptors and second messengers

LTK is a member of the anaplastic lymphoma kinase (ALK)/LTK subfamily within the insulin receptor superfamily of RTKs. LTK encodes an 864-amino-acid protein consisting of extracellular, transmembrane, and tyrosine kinase domains and a short carboxy terminus. The LTK kinase domain shares 80% identity with ALK (Roll and Reuther, 2012). The biological role of LTK is not well defined under normal physiological conditions, and unlike ALK, a clear role for LTK in cancer is also not yet well established. LTK is overexpressed in leukemia, and high expression of LTK in early-stage non-small cell lung cancer (NSCLC) has been associated with greater risk of metastasis (Mueller-Tidow et al, 2005; Roll and Reuther, 2012). More recently, a novel CLIP1-LTK fusion protein has been identified in a small proportion of NSCLC cases (Izumi et al, 2021).
PMID: 34819663, 15753374, 22347506